The DUF481 Putative Beta Barrel Porin (DUF481) Family (TC 1.B.75)

Transporter Classification Database family. Class 1: Channels/Pores; subclass 1.B: β-Barrel Porins.

The DUF481 family consists of large numbers of proteins from a wide range of Gram-negative bacteria. These proteins are of about 230 - 260 aas, but some are longer due to hydrophilic extensions. These proteins have an N-terminal signal sequence as well as 10 - 12 putative TM β-strands. An E. coli K12 member of the family is YdiY. These proteins probably belong to the: Outer Membrane Pore-forming Protein I (OMPP-I) Superfamily, but this suggestion has not been rigorously substantiated.